Organism: Homo sapiens

Steps (the source gives no order):

Step 1: HCAR3 binds HCAR3 ligands
Reaction: HCAR3 ligands [extracellular region] + HCAR3 [plasma membrane] => HCAR3:HCAR3 ligands [plasma membrane]
HCAR3 (GPR109B) is activated by 3-hydroxyoctanoic acid (3HO) (Ahmed et al. 2009) and nicotinic acid (niacin) (Wise et al. 2003). 3HO is an intermediate of fatty acid beta-oxidation. Under conditions of increased beta-oxidation flux, such as during starvation, under a ketogenic diet, or in patients with diabetic ketoacidosis, 3HO plasma concentrations are sufficient to activate the HCAR3 receptor (Costa et al. 1998, Jones et al. 2002, Ahmed et al. 2009).
Where:
  HCAR3 ligands = any of 3-hydroxyoctanoic acid, NCA
  NCA = nicotinate
  HCAR3:HCAR3 ligands = complex of HCAR3 ligands, HCAR3
References, PMID: 12522134, 11751554, 9510849, 19561068
Leads on, in another pathway, to: Liganded Gi-activating GPCRs bind inactive heterotrimeric G-protein Gi

Step 2: HCAR1 binds LACT
Reaction: LACT [extracellular region] + HCAR1 [plasma membrane] => HCAR1:LACT [plasma membrane]
HCAR1 (GPR81) binds L-lactate (2-hydroxy-propanoic acid) (Cai et al. 2008).
Where:
  LACT = (S)-lactic acid
  HCAR1:LACT = complex of LACT, HCAR1
References, PMID: 18952058, 19047060
Leads on, in another pathway, to: Liganded Gi-activating GPCRs bind inactive heterotrimeric G-protein Gi

Step 3: HCAR2 binds HCAR2 ligands
Reaction: HCAR2 ligands [extracellular region] + HCAR2 [plasma membrane] => HCAR2:HCAR2 ligands [plasma membrane]
HCAR2 (Niacin receptor 1, GPR109A) is activated by 3-hydroxybutyric acid (Taggart et al. 2005) and niacin (nicotinic acid) (Wise et al. 2003).
Where:
  HCAR2 ligands = any of 3-hydroxybutyric acid, NCA
  HCAR2:HCAR2 ligands = complex of HCAR2 ligands, HCAR2
References, PMID: 12522134, 15929991
Leads on, in another pathway, to: Liganded Gi-activating GPCRs bind inactive heterotrimeric G-protein Gi

Participating genes (3): HCAR1, HCAR2, HCAR3

These steps make up the pathway: Hydroxycarboxylic acid-binding receptors
Reactome R-HSA-3296197

Part of: Class A/1 (Rhodopsin-like receptors)

The G-protein-coupled receptors Hydroxy-carboxylic acid receptor 1 (HCAR1, GPR81), HCAR2 (GPR109A), and HCAR3 (GPR109B) have significant sequence homology and are encoded by clustered genes. Their endogenous ligands are hydroxy-carboxylic acid metabolites. HCAR1 is activated by lactate (2-hydroxy-propanoic acid). HCAR2 is a receptor for 3-hydroxy-butyric acid. HCAR3 is activated by 3-hydroxy-octanoic acid. HCAR1 and HCAR2 are found in most mammalian species; HCA3 is found only in higher primates. All three receptors are expressed in adipocytes and are coupled to Gi-type G-proteins, mediating antilipolytic effects in fat cells. HCAR2 and HCAR3 are also expressed in a variety of immune cells. HCAR2 is a receptor for the antidyslipidemic drug nicotinic acid (niacin) and related natural and synthetic compounds.
References, PMID: 21454438